Pathway figure: Immunological pathways targeted by the main novel therapies for IBD
Paper: PMC6314405
Automatic matches of the figure's words to Homo sapiens gene names (unchecked): ELL, TH, MADCAM1
